# Byakangelicin
KEGG compound C09141

Properties:
* Formula: C17H18O7
* Exact mass: 334.1053
* Mol weight: 334.32

Classification:
* Phytochemical compounds > Phenylpropanoids > Coumarins > Furanocoumarins

Cross-references:
* CAS: 482-25-7
* PubChem: 11333
* KNApSAcK: C00002453
* NIKKAJI: J14.808C
